Pathway figure: Hypothetical coupling between xanthophyll-cycle pools and the biosynthetic pathway leading to fucoxanthin in diatoms
Paper: Algae displaying the diadinoxanthin cycle also possess the violaxanthin cycle. Martin Lohr, et al. Proc Natl Acad Sci U S A. 1999 Jul 20;96(15):8784-8789. PMC17594, F8
